Pathway figure: CTGF derived from CAF-EVs promoted HCC cell proliferation and metastasis by activating the Notch1/Snail1 signaling pathway The workflow was created with BioRender (https://www
Paper: Cancer-associated fibroblast-derived extracellular vesicles facilitate metastasis in hepatocellular carcinoma by delivering CTGF. Mengli Zheng, et al. Cell Oncol (Dordr). 2025 Oct;48(5). PMC12528347, F8

Caption: CTGF derived from CAF-EVs promoted HCC cell proliferation and metastasis by activating the Notch1/Snail1 signaling pathway The workflow was created with BioRender (https://www.biorender.com/)
